BMS453
Mus musculus, Comparative Toxicogenomics Database, MeSH C402892

Interactions in context:
- BMS453 inhibits the reaction [retinol acetate results in increased expression of CYP26A1 mRNA] (PMID 16322074)
- BMS453 inhibits the reaction [4-(2-(5,6,7,8-tetrahydro-5,5,8,8-tetramethyl-2-naphthalenyl)-1-propenyl)benzoic acid results in increased expression of GJA1 protein] (PMID 16091010)
